Relations of Homo sapiens AK4P3 in Comparative Toxicogenomics Database, through Pathway Commons

AK4P3 is affected by S-(1,2-dichlorovinyl)-L-cysteine [PMID 35811015]; benzo[a]pyrene diol epoxide I [PMID 26238291]; lipopolysaccharide [PMID 35811015].